vernolate biosynthesis I

Source: MetaCyc pathway diagram

Identifier: PWY-6014

Processes:
1. 2 a ferrocytochrome b5 + 2 H+ + a [glycerolipid]-linoleate + O2 => 2 a ferricytochrome b5 + H2O + a [glycerolipid]-vernolate
   catalysed by: linoleate 12-epoxygenase
